Fatty acid biosynthesis in Campylobacter hominis (strain ATCC BAA-381 / DSM 21671 / CCUG 45161 / LMG 19568 / NCTC 13146 / CH001A)

Class: Lipid metabolism

Member: Acyl carrier protein, gene acpP (CHAB381_0230), UniProt A7HZZ5
  Location: Cytoplasm
  Function: Carrier of the growing fatty acid chain in fatty acid biosynthesis.
  Evidence for the pathway: by sequence model
Member: Beta-ketoacyl-[acyl-carrier-protein] synthase III, gene fabH (CHAB381_1492), UniProt A7I3D6, EC 2.3.1.180
  malonyl-[ACP] + acetyl-CoA + H(+) = 3-oxobutanoyl-[ACP] + CO2 + CoA [RHEA:12080]
  Location: Cytoplasm
  Evidence for the pathway: by sequence model
